MAPK15 (mitogen-activated protein kinase 15)
Homo sapiens, PhosphoSitePlus kinase-substrate dataset

Notation: residue and position, then seven residues on each side, with modifiable residues in lower case

Substrates (3):
- NFKBIA (NFKB inhibitor alpha): S32 LLDDRHDsGLDsMkD (in vivo and in vitro); S36 RHDsGLDsMkDEEyE (in vivo and in vitro)
- MAPK15 (mitogen-activated protein kinase 15): T381 DPQLPsRtPVQGPRP (in vitro); Y177 EDQAVtEyVATRWYR in Pkinase (in vivo and in vitro); S192 APEVLLSsHRYTLGV in Pkinase (in vitro); S331 AHEGVQLsVPEYRSR (in vitro); S362 EKGPEGVsPSQAHLH (in vitro); S379 RADPQLPsRtPVQGP (in vitro); T175 GPEDQAVtEyVATRW in Pkinase (in vivo and in vitro); T352 ECGGSSGtSREKGPE (in vitro)
- JUN (Jun proto-oncogene, AP-1 transcription factor subunit): S73 VGLLkLAsPELERLI in Jun (in vivo and in vitro); S63 kNsDLLtsPDVGLLk in Jun (in vivo and in vitro)
